Organism: Homo sapiens

Regulation collected from pathway and interaction resources:
1. AR (Androgen receptor) regulates transcription of [this gene product] [HTRIdb; PMID 20610535]

Intercellular roles and location: intracellular

Target: SSUH2
Identifier: Q9Y2M2
Protein name: Protein SSUH2 homolog